Reaction class: C4a-C5a:*-C6a:O4a+R-O5a+R
KEGG reaction class RC00343 (atom-type changes at the reaction centre, the different atoms and the matched atoms)

## Substrate-product pairs
- Aldehyde / 2-Oxo acid

## Reactions
- 2-Oxo acid <=> Aldehyde + CO2 (R00636)
